Target: protein kinase D1
Class: enzyme
Family: Protein kinase D (PKD) family
Genes: human PRKD1; mouse Prkd1; rat Prkd1

Ligands:
- BPKDi (inhibitor, inhibition, family selective; pIC50 9.0; human; PMID 20018189)
- CRT 0066101 (inhibitor, inhibition, family selective; pIC50 9.0; human; PMID 20442301)
- Gö 6976 (inhibitor, inhibition; pIC50 7.7; human; PMID 8772178)
- NIK SMI1 (inhibitor, inhibition; pKi 7.1; human; PMID 29330524)
- compound 13c [PMID: 20684591] (inhibitor, inhibition; pIC50 9.2; human; PMID 20684591)
- kb-NB142-70 (inhibitor, inhibition; pIC50 7.6; human; PMID 21617763)